Zinc finger, CCHC domain containing 3 (gene ZCCHC3, UniProt A1A4J3, BMDBP01784)

Organism: Bos taurus
Type: enzyme
General function: Involved in nucleic acid binding

Associated metabolites
trans-Aconitic acid; Zinc